tRNA(Arg) (cpd11907) in ModelSEED biochemistry

formula C10H12N5O3R, charge 0, mass 251.0

KEGG C01636; BiGG trnaarg

Formed in:
- Protein + L-Arginyl-tRNA <=> H+ + L-Arginyl-protein + tRNA(Arg) (rxn11996, EC 2.3.2.8)
- 4.2 ATP + 0.05 L-Lysyl-tRNA + 0.13 L-Alanyl-tRNA + 0.07 L-Leucyl-tRNA + 0.03 L-Arginyl-tRNA + 0.04 Gln-tRNA(Gln) + 0.2 Glycyl-tRNA(Gly) + 0.02 L-Methionyl-tRNA + 0.04 L-Seryl-tRNA(Ser) + 0.08 L-Valyl-tRNA(Val) + 0.04 L-Prolyl-tRNA(Pro) + 0.02 L-Tyrosyl-tRNA(Tyr) + 0.04 L-Aspartyl-tRNA(Asp) + 0.04 L-Glutamyl-tRNA-Glu + 0.01 L-Histidyl-tRNA(His) + 0.05 L-Threonyl-tRNA(Thr) + 0.02 L-Cysteinyl-tRNA(Cys) + 0.05 L-Isoleucyl-tRNA(Ile) + 0.04 Asn-tRNA(Asn) + 0.02 L-Phenylalanyl-tRNA(Phe) + 0.01 L-Tryptophanyl-tRNA(Trp) <=> 4.2 ADP + 4.2 Phosphate + 0.0988 Protein + 0.02 tRNA(Tyr) + 0.13 tRNA(Ala) + 0.03 tRNA(Arg) + 0.04 tRNA(Asn) + 0.04 tRNA(Asp) + 0.02 tRNA(Cys) + 0.04 tRNA(Gln) + 0.04 tRNA-Glu + 0.2 tRNA(Gly) + 0.01 tRNA(His) + 0.05 tRNA(Ile) + 0.07 tRNA(Leu) + 0.05 tRNA(Lys) + 0.02 tRNA(Met) + 0.02 tRNA(Phe) + 0.04 tRNA(Pro) + 0.04 tRNA(Ser) + 0.05 tRNA(Thr) + 0.01 tRNA(Trp) + 0.08 tRNA(Val) (rxn12192)
- 19974 H2O + 19944 GTP + 1083 L-Alanyl-tRNA + 777 L-Leucyl-tRNA + 449 L-Arginyl-tRNA + 524 Gln-tRNA(Gln) + 934 Glycyl-tRNA(Gly) + 257 L-Methionyl-tRNA + 598 L-Seryl-tRNA(Ser) + 596 L-Valyl-tRNA(Val) + 436 L-Prolyl-tRNA(Pro) + 253 L-Tyrosyl-tRNA(Tyr) + 660 L-Aspartyl-tRNA(Asp) + 612 L-Glutamyl-tRNA-Glu + 177 L-Histidyl-tRNA(His) + 566 L-Threonyl-tRNA(Thr) + 107 L-Cysteinyl-tRNA(Cys) + 506 L-Isoleucyl-tRNA(Ile) + 507 Asn-tRNA(Asn) + 330 L-Phenylalanyl-tRNA(Phe) + 125 L-Tryptophanyl-tRNA(Trp) + 505 L-Lysine-tRNA (Lys) <=> 19944 Phosphate + 19944 GDP + 28346 H+ + 253 tRNA(Tyr) + 1083 tRNA(Ala) + 449 tRNA(Arg) + 507 tRNA(Asn) + 660 tRNA(Asp) + 107 tRNA(Cys) + 524 tRNA(Gln) + 612 tRNA-Glu + 934 tRNA(Gly) + 177 tRNA(His) + 506 tRNA(Ile) + 777 tRNA(Leu) + 505 tRNA(Lys) + 257 tRNA(Met) + 330 tRNA(Phe) + 436 tRNA(Pro) + 598 tRNA(Ser) + 566 tRNA(Thr) + 125 tRNA(Trp) + 596 tRNA(Val) + protein for shewanella MR-1 (aerobic growth) (rxn13742)
- L-Arginyl-tRNA <=> tRNA(Arg) + L-Arginine_biomass (rxn31125)
- L-Arginyl-tRNA <=> tRNA(Arg) + C00062_biomass (rxn31617)
- Protein + L-Arginyl-tRNA <=> tRNA(Arg) + L-Arginyl-protein (rxn39429)
- L-Arginyl-tRNA + an N-terminal L-alpha-aminoacyl-[protein] <=> H+ + tRNA(Arg) + N-terminal L-arginyl-L-amino acid-[protein] (rxn48605)
Consumed in:
- ATP + L-Arginine + tRNA(Arg) <=> PPi + AMP + H+ + L-Arginyl-tRNA (rxn06432, EC 6.1.1.19)